triacylsucrose biosynthesis (Solanum)

Organisms with evidence: Solanum lycopersicum
Source: MetaCyc

Identifier: PWY18C3-10
Pathway class: Acylsugar biosynthesis; Metabolic Clusters
Part of: superpathway of acylsucrose biosynthesis (cultivated tomato)
Linked pathways: 3-decanoyl-3',4-di(3-methylbutanoyl)sucrose -> tetraacylsucrose biosynthesis (Solanum); 3-decanoyl-4-(3-methylbutanoyl)sucrose -> diacylsucrose biosynthesis (Solanum); 3-isobutanoyl-3',4-di(3-methylbutanoyl)sucrose -> tetraacylsucrose biosynthesis (Solanum); 3-isobutanoyl-4-(3-methylbutanoyl)sucrose -> diacylsucrose biosynthesis (Solanum); 3-(2-methylbutanoyl)-3',4-di(3-methylbutanoyl)sucrose -> tetraacylsucrose biosynthesis (Solanum); 3-dodecanoyl-3',4-di(3-methylbutanoyl)sucrose -> tetraacylsucrose biosynthesis (Solanum); 3-dodecanoyl-4-(3-methylbutanoyl)sucrose -> diacylsucrose biosynthesis (Solanum); 3-(2-methylbutanoyl)-4-(3-methylbutanoyl)sucrose -> diacylsucrose biosynthesis (Solanum)
Expected taxonomic range: Solanaceae
Expected taxonomic range: Solanaceae

Reactions in order:
1. 3-(2-methylbutanoyl)-4-(3-methylbutanoyl)sucrose + isovaleryl-CoA => 3-(2-methylbutanoyl)-3',4-di(3-methylbutanoyl)sucrose + coenzyme A (EC 2.3.1.-; RXN18C3-34)
   enzyme: sucrose 3-(2-methyl)butyryl-4-isovaleroyl-3'-isovaleroyltransferase [Solanum lycopersicum], encoded by ASAT3 (Solyc11g067270.1)
   enzyme: sucrose 3-(2-methyl)butyryl-4-isovaleroyl-3'-isovaleroyltransferase, encoded by ASAT3-P (A0A0B5J4N5), ASAT3-F (A0A0B5J4M4), ASAT3-P (A0A0B5JC22), ASAT3-F (A0A0B5J050)
   enzyme: sucrose 3-(2-methyl)butyryl-4-isovaleroyl-3'-isovaleroyltransferase, encoded by ASAT3-F (A0A0B5J056); inhibited by isovaleryl-CoA
2. 3-dodecanoyl-4-(3-methylbutanoyl)sucrose + isovaleryl-CoA => 3-dodecanoyl-3',4-di(3-methylbutanoyl)sucrose + coenzyme A (EC 2.3.1.-; RXN18C3-35)
   enzyme: sucrose 3-lauroyl-4-isovaleroyl-3'-isovaleroyltransferase [Solanum lycopersicum], encoded by ASAT3 (Solyc11g067270.1)
3. 3-isobutanoyl-4-(3-methylbutanoyl)sucrose + isovaleryl-CoA => 3-isobutanoyl-3',4-di(3-methylbutanoyl)sucrose + coenzyme A (EC 2.3.1.-; RXN18C3-38)
   enzyme: sucrose 3-isobutyryl-4-isovaleroyl-3'-isovaleryltransferase [Solanum lycopersicum], encoded by ASAT3 (Solyc11g067270.1)
4. 3-decanoyl-4-(3-methylbutanoyl)sucrose + isovaleryl-CoA => 3-decanoyl-3',4-di(3-methylbutanoyl)sucrose + coenzyme A (EC 2.3.1.-; RXN18C3-39)
   enzyme: sucrose 3-decanoyl-4-isovaleroyl-3'-isovaleryltransferase [Solanum lycopersicum], encoded by ASAT3 (Solyc11g067270.1)
5. 3-dodecanoyl-4-(3-methylbutanoyl)sucrose + acetyl-CoA => 3'-acetyl-3-dodecanoyl-4-(3-methylbutanoyl)sucrose + coenzyme A (EC 2.3.1.-; RXN18C3-47)
   enzyme: sucrose 3-lauroyl-4-isovaleroyl-3'-acetyltransferase [Solanum lycopersicum], encoded by ASAT3 (Solyc11g067270.1)
6. 3-dodecanoyl-4-(3-methylbutanoyl)sucrose + 2-methylbutanoyl-CoA => 3-dodecanoyl-3',4-di(3-methylbutanoyl)sucrose + coenzyme A (EC 2.3.1.-; RXN18C3-48)
   enzyme: sucrose 3-lauroyl-4-isovaleroyl-3'-(2-methyl)butyryltransferase [Solanum lycopersicum], encoded by ASAT3 (Solyc11g067270.1)
7. 3-dodecanoyl-4-(3-methylbutanoyl)sucrose + isobutanoyl-CoA => 3-dodecanoyl-3'-isobutanoyl-4-(3-methylbutanoyl)sucrose + coenzyme A (EC 2.3.1.-; RXN18C3-49)
   enzyme: sucrose 3-lauroyl-4-isovaleroyl-3'-isobutyryltransferase [Solanum lycopersicum], encoded by ASAT3 (Solyc11g067270.1)

Genes (3): ASAT3, ASAT3-P, ASAT3-F
